MNXR134691: reaction in the MetaNetX namespace

Reaction: 3-deoxyleucocyanidin (MNXM1371616) = 2-(3,4-dihydroxyphenyl)-5-hydroxychromen-7-one (MNXM1372570)
Not balanced or not checked.
Compounds:
- 3-deoxyleucocyanidin (MNXM1371616; chebi:27686), C15H14O6, charge 0, SMILES OC1=CC2=C(C(O)=C1)C(O)C[C@@H](C1=CC(O)=C(O)C=C1)O2
- 2-(3,4-dihydroxyphenyl)-5-hydroxychromen-7-one (MNXM1372570; chebi:182087), C15H10O5, charge 0, SMILES O=C1C=C(O)C2=CC=C(C3=CC(O)=C(O)C=C3)OC2=C1

The same reaction in each source database:
- ModelSEED rxn04461: Luteoforol = Luteolinidin
